puromycin biosynthesis protein Pur6
KEGG ortholog K12631
Symbol: pur6

[Reactions catalysed]
* 3'-Amino-3'-deoxy-AMP + L-Tyrosine <=> N6,N6,O-Tridemethylpuromycin-5'-phosphate (R05671)

[Pathways]
* Biosynthesis of various antibiotics (map00998)
* Metabolic pathways (map01100)
* Biosynthesis of secondary metabolites (map01110)

[Modules]
* Puromycin biosynthesis, ATP => puromycin (M00889)

[References]
* Angel Rubio M et al. The pur6 gene of the puromycin biosynthetic gene cluster from Streptomyces alboniger encodes a tyrosinyl-aminonucleoside synthetase. FEBS Lett 577:371-5 (2004) doi:10.1016/j.febslet.2004.09.087
